iCstr1197FB23 (BioModels MODEL2304270003): Phenazine biosynthesis
Organism: Corynebacterium striatum
1 reaction and 3 genes.

reaction | equation | compartment | EC | gene rule | PMID
Anthranilate synthase | Chorismate + L-Glutamine → Anthranilate + L-Glutamate + H+ + Pyruvate | default | 4.1.3.27 | I6J27_03430 or (I6J27_03425 and I6J27_03435) or (I6J27_03430 and I6J27_03435) | -